Identification of Potential Pathway Mediation Targets in Toll-like Receptor Signaling
Identification of Potential Pathway Mediation Targets in Toll-like Receptor Signaling. Fan Li, et al. PLoS Comput Biol. 2009 Feb;5(2):e1000292. PMC2634968, F6

There were three critical network reactions that controlled the IL-1 induced activation of NF-kappa-B. Uninhibited IL-1 signaling induced formation of a TRAF6/Ajuba/PKCz/SQST1 complex followed by autophosphorylation at the Thr-560 residue of PKCz. This activated complex then signaled downstream to NF-kappa-B via IKK phosphorylation. The three critical network reactions inhibited IL-1 induced NF-kappa-B activation by preventing the formation and subsequent autophosphorylation of the TRAF6/Ajuba/PKCz/SQST1 complex. Unlike inhibitors such as IL-1R2 and soluble IL-1R, which mediate IL-1 signaling by preventing the activation of the IL-1 receptors, the three critical network reactions worked by disrupting other components of the IL-1 DIOS pathway and did not affect the activation of IL-1 receptors.

Candidate Homo sapiens genes, from OCR of the figure and alias matching: IRAK1, TIFA, AJUBA
